3-demethylubiquinone-10 (Homo sapiens): relations recorded in Recon X
Pathway Commons derived these pairs by rule from the database's reactions. Any PMIDs belong to those reactions, and may not test the pair.

3-demethylubiquinone-10 is produced from 2-decaprenyl-6-methoxy-3-methyl-1,4-benzoquinone [PMID 1965190, 7380842, 11051212].
3-demethylubiquinone-10 is used to produce S-adenosyl-L-homocysteine [PMID 1965190, 7380842, 10777520, 11051212]; coenzyme Q10 [PMID 1965190, 7380842, 10777520, 11051212].
3-demethylubiquinone-10 reacts with S-adenosyl-L-methionine [PMID 1965190, 7380842, 10777520, 11051212].